Organism: Mus musculus

Ligands in cell-cell communication lists:
Il16 (Pro-interleukin-16): listed by Baccin 2020, Cain 2020, CellChatDB v2, CellTalkDB, ConnectomeDB2025, Ding 2016, LIANA mouse consensus, NicheNet v1, OmniPath ligrecextra, Skelly 2018, Yuzwa 2016; IL16 signalling; secreted signaling; KEGG: mmu04060; stimulation; Interleukin; secreted ligand; curators' verdict: correct; PMID 10438516, 10479680, 1851800, 7910967, 7615501, 16189514
Cxcl12 (Stromal cell-derived factor 1): listed by Baccin 2020, Cain 2020, ConnectomeDB2025, LIANA mouse consensus, NicheNet v1, OmniPath ligrecextra, Skelly 2018; inferred from the human pair; predicted; Chemokine; secreted ligand; curators' verdict: incorrect; PMID 10600606
Pip (Prolactin-inducible protein homolog): listed by Baccin 2020, ConnectomeDB2025, LIANA mouse consensus, OmniPath ligrecextra, Skelly 2018; inferred from the human pair; secreted ligand; curators' verdict: not expressed; PMID 10820003, 16189514
Slpi (Antileukoproteinase): listed by Cain 2020, LIANA mouse consensus, OmniPath ligrecextra, Skelly 2018; PMID 32196115
H2-Aa (H-2 class II histocompatibility antigen, A-B alpha chain): listed by CellChatDB v2, LIANA mouse consensus, OmniPath ligrecextra; MHC-II signalling; cell-cell contact; KEGG: mmu04514; stimulation; PMID 11535811
H2-DMa (Class II histocompatibility antigen, M alpha chain): listed by CellChatDB v2, LIANA mouse consensus, NicheNet v1; MHC-II signalling; cell-cell contact; KEGG: mmu04514
H2-Ab1 (H-2 class II histocompatibility antigen, A beta chain): listed by CellChatDB v2, LIANA mouse consensus; MHC-II signalling; cell-cell contact; KEGG: mmu04514
H2-DMb1 (Class II histocompatibility antigen, M beta 1 chain): listed by CellChatDB v2, LIANA mouse consensus; MHC-II signalling; cell-cell contact; KEGG: mmu04514
H2-DMb2: listed by CellChatDB v2, LIANA mouse consensus; MHC-II signalling; cell-cell contact; KEGG: mmu04514
H2-Ea (H-2 class II histocompatibility antigen, E-D alpha chain): listed by CellChatDB v2, ConnectomeDB2025; MHC-II signalling; cell-cell contact; KEGG: mmu04514; inferred from the human pair; PMID 11535811
H2-Ea-ps: listed by LIANA mouse consensus, NicheNet v1
H2-Eb1 (H-2 class II histocompatibility antigen, E-B beta chain): listed by CellChatDB v2, LIANA mouse consensus; MHC-II signalling; cell-cell contact; KEGG: mmu04514
H2-Ob: listed by CellChatDB v2, LIANA mouse consensus; MHC-II signalling; cell-cell contact; KEGG: mmu04514
A0A494B9M4: listed by OmniPath ligrecextra; PMID 21900604, 11535811, 22431638
A7VMS6: listed by OmniPath ligrecextra; PMID 32196115
Anxa1 (Annexin A1): listed by NicheNet v1; predicted
Apob (Apolipoprotein B-100): listed by NicheNet v1; predicted
Arf1 (ADP-ribosylation factor 1): listed by NicheNet v1; predicted
Avp (Vasopressin-neurophysin 2-copeptin): listed by NicheNet v1; predicted
Cd2 (T-cell surface antigen CD2): listed by NicheNet v1; predicted
Cd274 (Programmed cell death 1 ligand 1): listed by NicheNet v1; predicted
Cd28 (T-cell-specific surface glycoprotein CD28): listed by NicheNet v1; predicted
Egf (Pro-epidermal growth factor): listed by NicheNet v1; predicted
F7AD18: listed by OmniPath ligrecextra; stimulation
H2-D1 (H-2 class I histocompatibility antigen, D-B alpha chain): listed by OmniPath ligrecextra; PMID 32196115
H2-M3: listed by LIANA mouse consensus
H2-Oa: listed by CellChatDB v2; MHC-II signalling; cell-cell contact; KEGG: mmu04514
H2-Q10 (H-2 class I histocompatibility antigen, Q10 alpha chain): listed by OmniPath ligrecextra; PMID 32196115
H2-Q7 (H-2 class I histocompatibility antigen, Q7 alpha chain): listed by OmniPath ligrecextra; PMID 32196115
Msmb (Beta-microseminoprotein): listed by Cain 2020
O35424: listed by OmniPath ligrecextra; stimulation
O78196: listed by OmniPath ligrecextra; stimulation; PMID 21900604, 1574119, 22431638
Pdcd1lg2 (Programmed cell death 1 ligand 2): listed by NicheNet v1; predicted
Ptprc (Receptor-type tyrosine-protein phosphatase C): listed by NicheNet v1; predicted
Q31094: listed by OmniPath ligrecextra; stimulation
Q31621: listed by OmniPath ligrecextra; stimulation
Q9QWV1: listed by OmniPath ligrecextra; stimulation
Rps19 (Small ribosomal subunit protein eS19): listed by NicheNet v1; predicted
Sell (L-selectin): listed by NicheNet v1; predicted
Trf: listed by NicheNet v1; predicted
Wnt5a (Protein Wnt-5a): listed by NicheNet v1; predicted

Receptor: Cd4
Protein name: T-cell surface glycoprotein CD4